Reactions and enzymes of one metabolic pathway
1. thiosulfate + cyanide = sulfite + thiocyanate + H+
   enzyme: thiosulfate sulfurtransferase (EC 2.8.1.1) [Homo sapiens TST; Mus musculus Tst; Saccharomyces cerevisiae S288C RDL2; Escherichia coli K-12 glpE, pspE, ygaP, ynjE; Arabidopsis thaliana STR16, STR18, STR1, STR2]; 3-mercaptopyruvate sulfurtransferase (EC 2.8.1.2) [Homo sapiens MPST; Mus musculus Mpst; Saccharomyces cerevisiae S288C TUM1; Escherichia coli K-12 sseA; Arabidopsis thaliana STR1, STR2]; thiosulfate-thiol sulfurtransferase (EC 2.8.1.3) [Homo sapiens TSTD1]
   note: natural substrates
   ids: KEGG R01931; MetaCyc THIOSULFATE-SULFURTRANSFERASE-RXN; SABIO-RK 7692; BRENDA BR48099
Gene names in square brackets are Swiss-Prot proteins with that EC number.

Pathway: thiosulfate disproportionation IV (rhodanese) (MetaCyc pathway; reactions matched in BKMS-react)